MNXR170239: reaction in the MetaNetX namespace

Reaction: 2-(prostaglandin E2)-sn-glycero-3-phosphoethanolamine = 2-(prostaglandin H2)-sn-glycero-3-phosphoethanolamine
Mass and charge balanced.
Compounds:
- 2-(prostaglandin E2)-sn-glycero-3-phosphoethanolamine (MNXM745320; chebi:137581), C25H44NO10P, charge 0, SMILES CCCCC[C@H](O)/C=C/[C@H]1[C@H](O)CC(=O)[C@@H]1C/C=C\CCCC(=O)O[C@H](CO)COP(=O)([O-])OCC[NH3+]
- 2-(prostaglandin H2)-sn-glycero-3-phosphoethanolamine (MNXM745412; chebi:138099), C25H44NO10P, charge 0, SMILES CCCCC[C@H](O)/C=C/[C@@H]1[C@@H](C/C=C\CCCC(=O)O[C@H](CO)COP(=O)([O-])OCC[NH3+])[C@@H]2C[C@H]1OO2

The same reaction in each source database:
- Rhea 54228: 2-(prostaglandin H2)-sn-glycero-3-phosphoethanolamine = 2-(prostaglandin E2)-sn-glycero-3-phosphoethanolamine
